# acetyl-CoA:propanoyl-CoA 2-C-acetyltransferase
KEGG reaction R00927
Also called: 2-methylacetoacetyl-CoA thiolase

[Equation]
Propanoyl-CoA + Acetyl-CoA <=> CoA + 2-Methylacetoacetyl-CoA

[Compounds]
- CoA (C00010, C21H36N7O16P3S)
- Acetyl-CoA (C00024, C23H38N7O17P3S)
- Propanoyl-CoA (C00100, C24H40N7O17P3S)
- 2-Methylacetoacetyl-CoA (C03344, C26H42N7O18P3S)

[Substrate-product pairs]
- CoA / Acetyl-CoA (RC00004)
- Propanoyl-CoA / 2-Methylacetoacetyl-CoA (RC00405)

[Pathways]
- Valine, leucine and isoleucine degradation (map00280)
- Metabolic pathways (map01100)
- Biosynthesis of secondary metabolites (map01110)

[Enzymes]
- acetyl-CoA C-acyltransferase (EC 2.3.1.16)
- acetyl-CoA C-acetyltransferase (EC 2.3.1.9)

[Orthologs]
- acetyl-CoA acyltransferase (fadA, fadI, K00632): E. coli fadI, fadA
- acetyl-CoA acyltransferase 2 (ACAA2, K07508): human ACAA2
- acetyl-CoA acyltransferase (HADHB, K07509): human HADHB
- acetyl-CoA acyltransferase 1 (ACAA1, POT1, K07513): human ACAA1; budding yeast POT1; Arabidopsis PKT4, PKT3, KAT5

[Cross-references]
- RHEA: 30722
